Organism: Burkholderia orbicola (strain AU 1054)

Member: tRNA (guanine-N(7)-)-methyltransferase, gene trmB (Bcen_0439), UniProt Q1BYF4, EC 2.1.1.33
  guanosine(46) in tRNA + S-adenosyl-L-methionine = N(7)-methylguanosine(46) in tRNA + S-adenosyl-L-homocysteine [RHEA:42708]
  Function: Catalyzes the formation of N(7)-methylguanine at position 46 (m7G46) in tRNA.
  Evidence for the pathway: by sequence model

Pathway: N(7)-methylguanine-tRNA biosynthesis (trna modification) in Burkholderia orbicola (strain AU 1054).
